UDP-N-acetyl-alpha-D-glucosamine:beta-D-galactosyl-(1->4)-N-acetyl-beta-D-glucosaminyl-R beta-1,3-acetyl-D-glucosaminyltransferase
KEGG reaction R02789

[Equation]
UDP-N-acetyl-alpha-D-glucosamine + beta-D-Galactosyl-(1->4)-N-acetyl-beta-D-glucosaminyl-R <=> UDP + N-Acetyl-beta-D-glucosaminyl-1,3-beta-D-galactosyl-1,4-N-acetyl-D-glucosaminyl-R

[Compounds]
- UDP (C00015, C9H14N2O12P2)
- UDP-N-acetyl-alpha-D-glucosamine (C00043, C17H27N3O17P2)
- beta-D-Galactosyl-(1->4)-N-acetyl-beta-D-glucosaminyl-R (C00694, C14H24NO11R)
- N-Acetyl-beta-D-glucosaminyl-1,3-beta-D-galactosyl-1,4-N-acetyl-D-glucosaminyl-R (C04890, C22H37N2O16R)

[Substrate-product pairs]
- UDP / UDP-N-acetyl-alpha-D-glucosamine (RC00005)
- beta-D-Galactosyl-(1->4)-N-acetyl-beta-D-glucosaminyl-R / N-Acetyl-beta-D-glucosaminyl-1,3-beta-D-galactosyl-1,4-N-acetyl-D-glucosaminyl-R (RC00049)

[Enzymes]
- 2.4.1.164 Transferred to (EC 2.4.1.149)

[Cross-references]
- RHEA: 14392
